XLR-11
Homo sapiens, Comparative Toxicogenomics Database, MeSH C585106

XLR-11 results in increased activity of protein:
- CASP3 (PMID 29410032)

Interactions in context:
- [Cannabinoid Receptor Antagonists results in decreased activity of CNR2 protein] inhibits the reaction [XLR-11 results in increased activity of CASP3 protein] (PMID 29410032)
- Rimonabant inhibits the reaction [XLR-11 results in increased activity of CASP3 protein] (PMID 29410032)
- XLR-11 analog inhibits the reaction [3-(2-hydroxy-4-(1,1-dimethylheptyl)phenyl)-4-(3-hydroxypropyl)cyclohexanol binds to and results in increased activity of CNR1 protein] (PMID 27429655)
- XLR-11 analog inhibits the reaction [[3-(2-hydroxy-4-(1,1-dimethylheptyl)phenyl)-4-(3-hydroxypropyl)cyclohexanol binds to and results in increased activity of CNR1 protein] inhibits the reaction [Colforsin results in increased chemical synthesis of Cyclic AMP]] (PMID 27429655)
- XLR-11 inhibits the reaction [3-(2-hydroxy-4-(1,1-dimethylheptyl)phenyl)-4-(3-hydroxypropyl)cyclohexanol binds to and results in increased activity of CNR1 protein] (PMID 27429655)
- XLR-11 inhibits the reaction [[3-(2-hydroxy-4-(1,1-dimethylheptyl)phenyl)-4-(3-hydroxypropyl)cyclohexanol binds to and results in increased activity of CNR1 protein] inhibits the reaction [Colforsin results in increased chemical synthesis of Cyclic AMP]] (PMID 27429655)
- XLR-11 inhibits the reaction [3-(2-hydroxy-4-(1,1-dimethylheptyl)phenyl)-4-(3-hydroxypropyl)cyclohexanol binds to CNR1 protein] (PMID 28087785)
- XLR-11 metabolite inhibits the reaction [3-(2-hydroxy-4-(1,1-dimethylheptyl)phenyl)-4-(3-hydroxypropyl)cyclohexanol binds to CNR1 protein] (PMID 28087785)
- XLR-11 metabolite promotes the reaction [CNR1 protein binds to Guanosine 5'-O-(3-Thiotriphosphate)] (PMID 28087785)
- XLR-11 promotes the reaction [CNR1 protein binds to Guanosine 5'-O-(3-Thiotriphosphate)] (PMID 28087785)
- XLR-11 analog inhibits the reaction [3-(2-hydroxy-4-(1,1-dimethylheptyl)phenyl)-4-(3-hydroxypropyl)cyclohexanol binds to and results in increased activity of CNR2 protein] (PMID 27429655)
- XLR-11 analog inhibits the reaction [[3-(2-hydroxy-4-(1,1-dimethylheptyl)phenyl)-4-(3-hydroxypropyl)cyclohexanol binds to and results in increased activity of CNR2 protein] inhibits the reaction [Colforsin results in increased chemical synthesis of Cyclic AMP]] (PMID 27429655)
- XLR-11 inhibits the reaction [3-(2-hydroxy-4-(1,1-dimethylheptyl)phenyl)-4-(3-hydroxypropyl)cyclohexanol binds to and results in increased activity of CNR2 protein] (PMID 27429655)
- XLR-11 inhibits the reaction [[3-(2-hydroxy-4-(1,1-dimethylheptyl)phenyl)-4-(3-hydroxypropyl)cyclohexanol binds to and results in increased activity of CNR2 protein] inhibits the reaction [Colforsin results in increased chemical synthesis of Cyclic AMP]] (PMID 27429655)
- XLR-11 inhibits the reaction [3-(2-hydroxy-4-(1,1-dimethylheptyl)phenyl)-4-(3-hydroxypropyl)cyclohexanol binds to CNR2 protein] (PMID 28087785)
- XLR-11 metabolite inhibits the reaction [3-(2-hydroxy-4-(1,1-dimethylheptyl)phenyl)-4-(3-hydroxypropyl)cyclohexanol binds to CNR2 protein] (PMID 28087785)
- XLR-11 metabolite promotes the reaction [CNR2 protein binds to Guanosine 5'-O-(3-Thiotriphosphate)] (PMID 28087785)
- XLR-11 promotes the reaction [CNR2 protein binds to Guanosine 5'-O-(3-Thiotriphosphate)] (PMID 28087785)
- XLR-11 analog inhibits the reaction [lysophosphatidylinositol binds to and results in increased activity of GPR55 protein] (PMID 27429655)

Effects on cell and tissue processes:
- [Cannabinoid Receptor Antagonists results in decreased activity of CNR2 protein] inhibits the reaction [XLR-11 results in increased apoptotic chromosome condensation], in Kidney Tubules, Proximal, Cell Line (PMID 29410032)
- Rimonabant inhibits the reaction [XLR-11 results in increased apoptotic chromosome condensation], in Kidney Tubules, Proximal, Cell Line (PMID 29410032)
- XLR-11 results in increased apoptotic chromosome condensation, in Kidney Tubules, Proximal, Cell Line (PMID 29410032)
- XLR-11 results in increased cellular response to DNA damage stimulus, in Lymphocytes (PMID 26856714)
- XLR-11 results in increased cellular response to DNA damage stimulus, in Lung, Cell Line (PMID 26856714)
- XLR-11 results in increased cellular response to DNA damage stimulus, in Mouth, Cell Line (PMID 26856714)
- XLR-11 analog inhibits the reaction [[lysophosphatidylinositol binds to and results in increased activity of GPR55 protein] which results in increased desensitization of G protein-coupled receptor signaling pathway by arrestin], in CHO Cells (PMID 27429655)
- XLR-11 results in increased positive regulation of ATP biosynthetic process, in Kidney Tubules, Proximal, Cell Line (PMID 29410032)
- XLR-11 results in increased positive regulation of cellular metabolic process, in Kidney Tubules, Proximal, Cell Line (PMID 29410032)
- [Cannabinoid Receptor Antagonists results in decreased activity of CNR2 protein] inhibits the reaction [XLR-11 results in increased positive regulation of mitochondrial membrane potential], in Kidney Tubules, Proximal, Cell Line (PMID 29410032)
- Rimonabant inhibits the reaction [XLR-11 results in increased positive regulation of mitochondrial membrane potential], in Kidney Tubules, Proximal, Cell Line (PMID 29410032)
- XLR-11 results in increased positive regulation of mitochondrial membrane potential, in Kidney Tubules, Proximal, Cell Line (PMID 29410032)
- XLR-11 results in increased positive regulation of protein targeting to mitochondrion, in Kidney Tubules, Proximal, Cell Line (PMID 29410032)
- [XLR-11 results in increased positive regulation of protein targeting to mitochondrion] which affects the localization of BAX protein, in Kidney Tubules, Proximal, Cell Line (PMID 29410032)
